Lipoprotein biosynthesis (diacylglyceryl transfer) in Actinobacillus pleuropneumoniae serotype 3 (strain JL03)

Class: Protein modification

Member: Phosphatidylglycerol--prolipoprotein diacylglyceryl transferase, gene lgt (APJL_1938), UniProt B0BTH4, EC 2.5.1.145
  L-cysteinyl-[prolipoprotein] + a 1,2-diacyl-sn-glycero-3-phospho-(1'-sn-glycerol) = an S-1,2-diacyl-sn-glyceryl-L-cysteinyl-[prolipoprotein] + sn-glycerol 1-phosphate + H(+) [RHEA:56712]
  Location: Cell inner membrane; Multi-pass membrane protein
  Function: Catalyzes the transfer of the diacylglyceryl group from phosphatidylglycerol to the sulfhydryl group of the N-terminal cysteine of a prolipoprotein, the first step in the formation of mature lipoproteins.
  Evidence for the pathway: by sequence model
